Reactions and enzymes of one metabolic pathway
1. chondroitin sulfate = N-acetyl-beta-D-galactosamine + D-glucopyranuronate + sulfate
   enzyme: no enzyme assigned
   note: This unbalanced reaction is used for a display in a Glycan Builder-based pathway.; natural substrates, polymer
   ids: MetaCyc RXN-14886
Gene names in square brackets are Swiss-Prot proteins with that EC number.

Pathway: chondroitin sulfate degradation (metazoa) (MetaCyc pathway; reactions matched in BKMS-react)